Poziotinib hydrochloride (USAN)
KEGG drug D12230

Properties:
  Formula: C23H21Cl2FN4O3. HCl
  Exact mass: 526.0742
  Mol weight: 527.80

Efficacy:
  Antineoplastic, Receptor tyrosine kinase inhibitor

Targets:
  EGFR
  ERBB2 (HER2, CD340)

Pathways of the targets:
  MAPK signaling pathway (hsa04010)
  ErbB signaling pathway (hsa04012)
  PI3K-Akt signaling pathway (hsa04151)
  Pathways in cancer (hsa05200)

Class:
  Antineoplastic
  DG01918  Tyrosine kinase inhibitor
  DG01917  Receptor tyrosine kinase inhibitor
  DG03158  HER2 inhibitor

Classification:
  Drug groups > Antineoplastic > DG01918  Tyrosine kinase inhibitor > DG01917  Receptor tyrosine kinase inhibitor > DG03158  HER2 inhibitor > DG03196  Poziotinib
  Target-based classification of drugs > Protein kinases > Receptor tyrosine kinases (RTK) > EGFR family > EGFR
  Target-based classification of drugs > Protein kinases > Receptor tyrosine kinases (RTK) > EGFR family > ERBB2 (HER2, CD340)

Comment:
  Chemical structure group: DG03196

Cross-references:
  CAS: 1429757-68-5
  PubChem: 497620643
